Complex: NatA complex
Organism: Saccharomyces cerevisiae S288C
Source: CYC2008 curated catalogue

Subunits:
- ARD1
- NAT1
- NAT5

Method: Affinity Capture-Western
References: PMID 14517307